MNXR136013: Deoxyhypusine synthase cytosolicmitochondrial

Reaction: spermidine (MNXM124) [side 1] + ubiquinone-6 (MNXM1371361) [side 2] + H2O (WATER) [side 1] = propane-1,3-diamine (MNXM350) [side 1] + 4-aminobutanal (MNXM422) [side 1] + ubiquinol-6 (MNXM5319) [side 2]
Mass and charge balanced. Transport between compartments.
Compounds:
- spermidine (MNXM124; chebi:57834), C7H22N3, charge 3, SMILES [NH3+]CCCC[NH2+]CCC[NH3+]
- ubiquinone-6 (MNXM1371361; chebi:52971), C39H58O4, charge 0, SMILES COC1=C(OC)C(=O)C(C/C=C(\C)CC/C=C(\C)CC/C=C(\C)CC/C=C(\C)CC/C=C(\C)CCC=C(C)C)=C(C)C1=O
- H2O (WATER; mnx:WATER), H2O, charge 0, SMILES [H]O[H]
- propane-1,3-diamine (MNXM350; chebi:57484), C3H12N2, charge 2, SMILES [NH3+]CCC[NH3+]
- 4-aminobutanal (MNXM422; chebi:58264), C4H10NO, charge 1, SMILES [NH3+]CCCC=O
- ubiquinol-6 (MNXM5319; chebi:52970), C39H60O4, charge 0, SMILES COC1=C(O)C(C)=C(C/C=C(\C)CC/C=C(\C)CC/C=C(\C)CC/C=C(\C)CC/C=C(\C)CCC=C(C)C)C(O)=C1OC

The same reaction in each source database:
- BiGG DXHPScm (Deoxyhypusine synthase cytosolicmitochondrial): 4-Aminobutanal [cytosol] + 1 3 Diaminopropane C3H12N2 [cytosol] + Ubiquinol 6 C39H60O4 [mitochondrion] = H2O H2O [cytosol] + Spermidine [cytosol] + Ubiquinone 6 C39H58O4 [mitochondrion]
- ModelSEED rxn09414 (deoxyhypusine synthase, cytosolic/mitochondrial; DXHPScm; deoxyhypusine synthase): H2O [inside] + Spermidine [inside] + Ubiquinone-6 [outside] = 4-Aminobutanal [inside] + 1,3-Propanediamine [inside] + Ubiquinol-6 [outside]
